Ccd1-Dvl2-Rac complex
Mus musculus, CORUM

The authors showed that although Ccd1 could not interact directly with Rac, Ccd1, Dvl, and Rac could coexist in the same complex, indicating that Ccd1 inhibited Dvl-mediated JNK activation by forming a ternary complex of Ccd1\u00b7Dvl\u00b7Rac, in which Dvl\u00b7Rac is somehow blocked from further activating JNK. The authors do not exactly describe the Rac GTPase.

Functions: JNK cascade
Purification: anti tag coimmunoprecipitation
Reference: PMID 15262978

Subunits (3):
- Dixdc1 (DIX domain containing 1): Dixin
- Dvl2 (dishevelled segment polarity protein 2): Segment polarity protein dishevelled homolog DVL-2
- Rac1 (Rac family small GTPase 1): Ras-related C3 botulinum toxin substrate 1
